Perillyl-Alcohols (cpd27846) in ModelSEED biochemistry

formula C10H16O, charge 0, mass 152.0; SMILES C=C(C)C1CC=C(CO)CC1; InChIKey NDTYTMIUWGWIMO-UHFFFAOYSA-N

Synonyms: 1-Hydroxymethyl-4-isopropenyl-1-cyclohexene; 1-perillalcohol; 4-(1-Methylethenyl)-1-cyclohexene-1-methanol; 4-Isopropenyl-1-cyclohexene carbinol; 4-Isopropenylcyclohex-1-en-1-ylmethanol; Isocarveol; Perilla alcohol; Perillol

MetaCyc Perillyl-Alcohols; ChEBI 15420

Formed in:
- NADH + O2 + H+ + (+)-Limonene => H2O + NAD + Perillyl-Alcohols (rxn21872, EC 1.14.13.-)
- H2O + Acceptor + Limonenes <=> Donor-H2 + Perillyl-Alcohols (rxn60106)
Consumed in:
- NAD + Perillyl-Alcohols <=> NADH + H+ + Perillaldehyde (rxn20519, EC 1.1.1.144)